MNXR206540: reaction in the MetaNetX namespace

Reaction: Prostaglandin J2 = 15-deoxy-Delta(12,14)-prostaglandin J2 + H2O
Mass and charge balanced.
Compounds:
- Prostaglandin J2 (MNXM1560301; vmhM:C05957), C20H29O4, charge -1, SMILES CCCCC[C@H](O)C=C[C@H]1C(=O)C=C[C@@H]1C/C=C\CCCC(=O)[O-]
- 15-deoxy-Delta(12,14)-prostaglandin J2 (MNXM33413; chebi:85236), C20H27O3, charge -1, SMILES CCCCC/C=C/C=C1/C(=O)C=C[C@@H]1C/C=C\CCCC(=O)[O-]
- H2O (WATER; mnx:WATER), H2O, charge 0, SMILES [H]O[H]

The same reaction in each source database:
- VMH RE2080C: Prostaglandin J2 => Water + 15-deoxy-prostaglandin J2
